Pathway figure: Metabolic pathway of lipid metabolism in muscle
Paper: Lipid Myopathies. Elena Maria Pennisi, et al. J Clin Med. 2018 Dec;7(12):472. PMC6306737, F1
Possible Homo sapiens genes, matched automatically to the figure's text: CPT2, C2, ACAD9, CHAD

Caption: Metabolic pathway of lipid metabolism in muscle. ACDA9: Acyl-CoA dehydrogenase 9; ACS: Acetyl-CoA synthetase; ATGL: Adipose triglyceride lipase; CACT: Carnitine-acylcarnitine translocase; CGI58: Comparative gene identification-58; CPT I: Carnitine palmitoyl transferase I; CPT II: Carnitine palmitoyl transferase II; DECR: Dienoyl-CoA reductase; DG: Diglycerides; ECH: Enoyl-CoA hydratase; ETF: Electron transport flavoprotein; FABP: Fatty acid binding protein; FAD: flavin adenine dinucleotide; FADH: flavin adenine dinucleotide reduced; FATP1: Fatty acid transport protein 1; FFA: Free fatty acid; LCFAT: Long chain fatty acid; LCHAD: long-chain 3-hydroxyacyl-CoA dehydrogenase; LCKAT: long-chain 3-ketoacyl-CoA thiolase; LD: Lipid droplet; Lipin1-Lipin 1; MCAD: Medium-chain acyl-CoA dehydrogenase; MG: Monoglycerides; NAD: Nicotinamide adenin dinucleotide; NADH: Nicotinamide adenin dinucleotide reduced; OCTN2: Organic Cation/Carnitine Transporter 2; Q: Coenzyme Q; SCAD: Short-chain acyl-CoA dehydrogenase; VLCAD: Very-long-chain acyl-CoA dehydrogenase; TCA: tricarboxylic acid.
